catenin beta 1
KEGG ortholog K02105
Symbol: CTNNB1

Pathways
* Rap1 signaling pathway (map04015)
* Wnt signaling pathway (map04310)
* Hippo signaling pathway (map04390)
* Focal adhesion (map04510)
* IgSF CAM signaling (map04517)
* Integrin signaling (map04518)
* Cadherin signaling (map04519)
* Adherens junction (map04520)
* Signaling pathways regulating pluripotency of stem cells (map04550)
* Leukocyte transendothelial migration (map04670)
* Melanogenesis (map04916)
* Thyroid hormone signaling pathway (map04919)
* Cushing syndrome (map04934)
* Alcoholic liver disease (map04936)
* Alzheimer disease (map05010)
* Pathways of neurodegeneration - multiple diseases (map05022)
* Bacterial invasion of epithelial cells (map05100)
* Salmonella infection (map05132)
* Hepatitis C (map05160)
* Human cytomegalovirus infection (map05163)
* Human papillomavirus infection (map05165)
* Kaposi sarcoma-associated herpesvirus infection (map05167)
* Pathways in cancer (map05200)
* Proteoglycans in cancer (map05205)
* Colorectal cancer (map05210)
* Endometrial cancer (map05213)
* Prostate cancer (map05215)
* Thyroid cancer (map05216)
* Basal cell carcinoma (map05217)
* Breast cancer (map05224)
* Hepatocellular carcinoma (map05225)
* Gastric cancer (map05226)
* Arrhythmogenic right ventricular cardiomyopathy (map05412)
* Fluid shear stress and atherosclerosis (map05418)

Diseases
* Gastric cancer (H00018)
* Colorectal cancer (H00020)
* Endometrial cancer (H00026)
* Ovarian cancer (H00027)
* Thyroid cancer (H00032)
* Hepatocellular carcinoma (H00048)
* Familial exudative vitreoretinopathy (H00589)
* Autosomal dominant intellectual developmental disorder (H00773)
* Pilomatricoma (H00947)
* Medulloblastoma (H01667)
* Nephroblastoma (H02301)
* Hepatoblastoma (H02302)

Genes in model organisms
* Homo sapiens (human): CTNNB1
* Mus musculus (house mouse): Ctnnb1
* Drosophila melanogaster (fruit fly): arm
* Caenorhabditis elegans (nematode): wrm-1, bar-1, hmp-2
* Rattus norvegicus (rat): Ctnnb1
* Danio rerio (zebrafish): ctnnb1, ctnnb2

Cross-references
* GO: 0045296

References
* Hulsken J et al. E-cadherin and APC compete for the interaction with beta-catenin and the cytoskeleton. J Cell Biol 127:2061-9 (1994) PMID:7806582
